Ginsenoside Re exerts protective effects on retinal microvascular endothelial cells by ameliorating HG-induced retinal angiogenesis and apoptosis via the HIF-1A/VEGF signal pathway
Ginsenoside Re Attenuates High Glucose-Induced RF/6A Injury via Regulating PI3K/AKT Inhibited HIF-1α/VEGF Signaling Pathway. Weijie Xie, et al. Front Pharmacol. 2020;11:695. PMC7253708, F8

Ginsenoside Re exerts protective effects on retinal microvascular endothelial cells by ameliorating HG-induced retinal angiogenesis and apoptosis via the HIF-1α/VEGF signal pathway. It suggests that Ginsenoside Re may reduce cell oxidation injury and mitochondrial apoptosis leaded to by the excessive ROS, regulate the HIF-1α expression and inhibit the activity of VEGF via downregulation of oxidative stress and intracellular ROS induced by HG in RF/6A cells, which indicates ginsenoside Re may have an anti-angiogenesis effect in diabetic retinopathy via the PI3K/AKT mediated HIF-1α/VEGF signal pathway. HG, high glucose; RE, ginsenoside Re; DR, diabetic retinopathy; “?” means “uncertain.”
